Sodium Dodecyl Sulfate
Mytilus galloprovincialis, Comparative Toxicogenomics Database, MeSH D012967

Sodium Dodecyl Sulfate results in increased activity of protein:
- GPX1 (PMID 20045192)
